One subsystem of Zhuang2011 - Ecoli FBA with membrane economics (BioModels MODEL1105030000), a genome-scale metabolic model of Escherichia coli: 13 reactions and 24 genes.

1. alanyl aminopeptidase cys gly, EC 3.4.11.1, 3.4.11.2, 3.4.11.23
   Cys-Gly + H2O -> L-Cysteine + Glycine  (cytoplasm)
   Genes: pepN or pepD or pepA or pepB

2. Cysteine Desulfhydrase, EC 4.4.1.1, 4.4.1.28, 4.4.1.8
   L-Cysteine + H2O -> Hydrogen-sulfide + Ammonium + Pyruvate  (cytoplasm)
   Genes: tnaA or metC

3. cysteine synthase, EC 2.5.1.47, 2.5.1.65
   O-Acetyl-L-serine + Hydrogen-sulfide -> Acetate + L-Cysteine + H  (cytoplasm)
   Genes: cysK or cysM

4. D cysteine desulfhydrase, EC 4.4.1.15
   D-Cysteine + H2O -> Hydrogen-sulfide + Ammonium + Pyruvate  (cytoplasm)
   Genes: dcyD

5. L cysteine sulfinic acid desulfurase, EC 4.1.1.12, 4.4.1.1
   3-Sulfino-L-alanine + 2 H -> L-Alanine + sulfur-dioxide  (cytoplasm)
   Genes: csdA

6. 3 mercaptopyruvate sulfurtransferase, EC 2.8.1.2
   Hydrogen-cyanide + Mercaptopyruvate -> H + Pyruvate + Thiocyanate  (cytoplasm)
   Genes: sseA

7. Sulfate adenyltransferase, EC 2.7.7.4
   ATP + GTP + H2O + Sulfate -> Adenosine-5-phosphosulfate + GDP + Phosphate + Diphosphate  (cytoplasm)
   Genes: cysN and cysD

8. adenylyl sulfate kinase, EC 2.7.1.25
   Adenosine-5-phosphosulfate + ATP -> ADP + H + 3-Phosphoadenylyl-sulfate  (cytoplasm)
   Genes: cysC

9. phosphoadenylyl sulfate reductase thioredoxin, EC 1.8.4.8
   3-Phosphoadenylyl-sulfate + Reduced-thioredoxin -> 2 H + Adenosine-3-5-bisphosphate + Sulfite + Oxidized-thioredoxin  (cytoplasm)
   Genes: (cysH and trxC) or (cysH and trxA)

10. 3 5 bisphosphate nucleotidase, EC 3.1.3.7, 3.1.3.97
   H2O + Adenosine-3-5-bisphosphate -> AMP + Phosphate  (cytoplasm)

11. sulfite reductase NADPH2
   5 H + 3 Nicotinamide-adenine-dinucleotide-phosphate--reduced + Sulfite -> 3 H2O + Hydrogen-sulfide + 3 Nicotinamide-adenine-dinucleotide-phosphate  (cytoplasm)
   Genes: cysI and cysJ

12. phosphoadenylyl sulfate reductase glutaredoxin, EC 1.8.4.8
   glutaredoxin-reduced + 3-Phosphoadenylyl-sulfate -> glutaredoxin-oxidized + 2 H + Adenosine-3-5-bisphosphate + Sulfite  (cytoplasm)
   Genes: (cysH and grxA) or (cysH and grxB) or (cysH and grxD) or (cysH and grxC)

13. serine O acetyltransferase, EC 2.3.1.30
   Acetyl-CoA + L-Serine <-> O-Acetyl-L-serine + Coenzyme-A  (cytoplasm)
   Genes: cysE

Subsystem: Cysteine Metabolism